A compound

## Properties
Formula: C9H17NO3
Exact mass: 187.1208
Mol weight: 187.24

## Reactions
this compound + Protein lysine + CO2 <=> (7R,8S)-8-Amino-7-(carboxyamino)nonanoate + [Protein]-(S)-2-amino-6-oxohexanoate (R12948, EC 2.6.1.121)
this compound + Protein lysine + NADPH + H+ <=> [Protein]-N6-[(2S,3R)-2-amino-8-carboxyoctan-3-yl]-L-lysine + H2O + NADP+ (R12949, EC 2.6.1.121)
this compound + Protein lysine + NADH + H+ <=> [Protein]-N6-[(2S,3R)-2-amino-8-carboxyoctan-3-yl]-L-lysine + H2O + NAD+ (R12952, EC 2.6.1.121)

Name of this compound: (8S)-8-Amino-7-oxononanoate
KEGG compound C22463

## Cross-references
PubChem: 497619822
PDB-CCD: KAP[PDBj]
